# SNARE complex (Snap25, Stx4, Vamp2)
Organism: Rattus norvegicus
Source: CORUM 5.0

Subunits:
- Snap25
- Stx4
- Vamp2